Organism: Homo sapiens
EC: 3.1.3.16
Location: Nucleus
General function: Involved in phosphoprotein phosphatase activity
Specific function: Dephosphorylates 26S nuclear proteasomes, thereby decreasing their proteolytic activity. The dephosphorylation may prevent assembly of the core and regulatory particles (CP and RP) into mature 26S proteasome.
Domains: ubiquitin (PF00240), NIF (PF03031)

Reactions:
A phosphoprotein + Water = a protein + Phosphate (experimental data)

Associated metabolites:
Magnesium; Calcium; Phosphate; Water

Gene Ontology:
Cellular component: nucleolus
Component: organelle; membrane-bounded organelle; intracellular membrane-bounded organelle; nucleus
Function: hydrolase activity, acting on ester bonds; catalytic activity; hydrolase activity; phosphoric ester hydrolase activity; phosphatase activity; phosphoprotein phosphatase activity
Molecular function: phosphoprotein phosphatase activity

References:
PMID 14702039, PMID 15489334, PMID 19608861, PMID 19413330, PMID 15883030

Protein: Ubiquitin-like domain-containing CTD phosphatase 1 (gene UBLCP1, UniProt Q8WVY7, HMDBP08832, locus 5q33.3); also called Nuclear proteasome inhibitor UBLCP1